GPR4
Type: protein
Organism: Homo sapiens
Identifier: P46093
Protein name: G protein-coupled receptor 4

Targets:
1. GPR4 up-regulates the activity of GNA11 by binding. PMID 35302493
2. GPR4 up-regulates the activity of GNA13 by binding. PMID 33886554
3. GPR4 up-regulates the activity of GNA14 by binding. PMID 35302493
4. GPR4 up-regulates the activity of GNA15 by binding. PMID 35302493, PMID 33886554
5. GPR4 up-regulates the activity of GNAI1 by binding. PMID 33886554
6. GPR4 up-regulates the activity of GNAQ by binding. PMID 33886554, PMID 35302493
7. GPR4 up-regulates the activity of GNAS by binding. PMID 33886554, PMID 35302493